Organism: Homo sapiens

Regulation collected from pathway and interaction resources:
1. Binding partners, no direction known: SDCBP [HuRI, IntAct; PMID 25416956, 32296183]

Intercellular roles and location: intracellular

Target: PYCR3
Identifier: Q53H96
Protein name: Pyrroline-5-carboxylate reductase 3